IFNA2 (Homo sapiens): relations recorded in Comparative Toxicogenomics Database
This database curates links between chemicals and genes. Its gene-to-gene pairs are inferred by rule, often only because both genes are linked to the same chemical, so the cited papers may not show a direct effect.

IFNA2 changes the state of BID [PMID 17172406]; CASP3; EIF2A [PMID 19664635]; EIF2AK2 [PMID 19664635]; IFNG [PMID 9722937]; IL10 [PMID 9722937]; IL12A [PMID 9722937]; IL12B [PMID 9722937]; IL2 [PMID 9722937]; MAPK1 [PMID 19129670]; MAPK3 [PMID 19129670]; PRKCD; RNASEL [PMID 9722937, 24651439, 26055709].
IFNA2 controls expression of AKT1 [PMID 17077332]; CD38 [PMID 14669796]; CD69 [PMID 14669796]; COPS5 [PMID 17077332]; FGF2 [PMID 12738744]; GBP1; GBP3; IFIT2; IFIT3; IL6 [PMID 12560223]; IRF7; JUND [PMID 17077332]; MMP9 [PMID 12738744]; OAS2; OAS3; PLAUR [PMID 12070711]; PLSCR1; SLC6A4 [PMID 16476009]; TNF [PMID 12560223].
IFNA2 is affected by 1-nitropyrene [PMID 19428942]; 5-aza-2'-deoxycytidine [PMID 17653094]; Delta(9)-tetrahydrocannabinol [PMID 29107001]; amiloride [PMID 12070711]; asbestos [PMID 25162674]; calcitriol [PMID 22615136]; dacarbazine [PMID 17973783]; iron(2+) sulfate (anhydrous) [PMID 19428942]; isotretinoin [PMID 17973783]; lipopolysaccharide [PMID 32800949]; malathion [PMID 37047231]; paracetamol [PMID 26690555]; progesterone [PMID 22615136]; raloxifene hydrochloride [PMID 16202921]; rottlerin [PMID 16260419]; silicon dioxide [PMID 19428942]; zinc dichloride [PMID 19428942].